Reaction: 2-oxoglutarate + UDP-4-amino-4-deoxy-beta-L-arabinose = UDP-beta-L-threo-pentopyranos-4-ulose + L-glutamate
Mass and charge balanced.
Compounds:
- 2-oxoglutarate (MNXM1368744; chebi:16810), C5H4O5, charge -2, SMILES O=C([O-])CCC(=O)C(=O)[O-]
- UDP-4-amino-4-deoxy-beta-L-arabinose (MNXM1786; chebi:58708), C14H22N3O15P2, charge -1, SMILES [NH3+][C@H]1CO[C@H](OP(=O)([O-])OP(=O)([O-])OC[C@H]2O[C@@H](N3C=CC(=O)NC3=O)[C@H](O)[C@@H]2O)[C@H](O)[C@H]1O
- UDP-beta-L-threo-pentopyranos-4-ulose (MNXM1505; chebi:58710), C14H18N2O16P2, charge -2, SMILES O=C1C=CN([C@@H]2O[C@H](COP(=O)([O-])OP(=O)([O-])O[C@H]3OCC(=O)[C@H](O)[C@H]3O)[C@@H](O)[C@H]2O)C(=O)N1
- L-glutamate (MNXM741173; chebi:29985), C5H8NO4, charge -1, SMILES [NH3+][C@@H](CCC(=O)[O-])C(=O)[O-]

The same reaction in each source database:
- BiGG: 2-Oxoglutarate + Uridine 5''-diphospho-{beta}-4-deoxy-4-amino-L-arabinose = L-Glutamate + UDP-4-keto-pyranose
- KEGG: UDP-L-Ara4O + L-Glutamate <=> UDP-L-Ara4N + 2-Oxoglutarate
- MetaCyc: UDP-4-amino-4-deoxy-beta-L-arabinopyranose + 2-oxoglutarate <=> UDP-beta-L-threo-pentapyranos-4-ulose + L-glutamate
- Rhea: UDP-4-amino-4-deoxy-beta-L-arabinose + 2-oxoglutarate = UDP-beta-L-threo-pentopyranos-4-ulose + L-glutamate
- ModelSEED: L-Glutamate + UDP-L-Ara4O = 2-Oxoglutarate + UDP-L-Ara4N

Names: UDP-4''-ketopentose:UDP-4-amino-4-deoxy-L-arabinose aminotransferase; R07659; UDP-(beta-L-threo-pentapyranosyl-4''-ulose diphosphate) aminotransferase; UDP-4-amino-4-deoxy-L-arabinose aminotransferase; UDP-4-amino-4-deoxy-L-arabinose-oxoglutarate aminotransferase; UDP-4-amino-4-deoxy-beta-L-arabinose:2-oxoglutarate aminotransferase; UDP-4-keto-pyranose transaminase; UDP-Ara4O aminotransferase; UDP-L-Ara4N transaminase; UDP-4-amino-4,6-dideoxy-N-acetyl-beta-L-altrosamine transaminase
EC numbers: 2.6.1.87 (UDP-4-amino-4-deoxy-L-arabinose aminotransferase); 2.6.1.92 (UDP-4-amino-4,6-dideoxy-N-acetyl-beta-L-altrosamine transaminase)
Source identifiers: BiGG UDPKAAT, KEGG R07659, MetaCyc RXN0-1863, Rhea 24710, ModelSEED rxn07474
MetaNetX MNXR105074
